Organism: Escherichia coli K-12 MG1655
Source: ECMDB

Reactions of these enzymes among the pathway's metabolites:
1. Cobinamide + Adenosine triphosphate + Water => Adenosine diphosphate + Phosphate + Hydrogen ion + Cobinamide + ADP; enzyme: Vitamin B12 import ATP-binding protein BtuD (btuD), Vitamin B12 import system permease protein BtuC (btuC), Vitamin B12-binding protein (btuF)
2. Cobinamide + Adenosine triphosphate => Adenosyl cobinamide + Triphosphate; enzyme: Cob(I)yrinic acid a,c-diamide adenosyltransferase (btuR)
3. Cyanocobalamin + Adenosine triphosphate + Water => Adenosine diphosphate + Phosphate + Hydrogen ion + Cyanocobalamin + ADP; enzyme: Vitamin B12 import ATP-binding protein BtuD (btuD), Vitamin B12 import system permease protein BtuC (btuC), Vitamin B12-binding protein (btuF)
4. N1-(5-Phospho-a-D-ribosyl)-5,6-dimethylbenzimidazole + Adenosylcobinamide-GDP => Hydrogen Ion + GMP + adenosylcobalamin 5'-phosphate; enzyme: Cobalamin synthase (cobS)

Proteins:
Alpha-ribazole phosphatase (cobC, b0638, P52086); Bifunctional adenosylcobalamin biosynthesis protein cobU (cobU, b1993, P0AE76); Biopolymer transport protein exbB (exbB, b3006, P0ABU7); Biopolymer transport protein exbD (exbD, b3005, P0ABV2); Cob(I)yrinic acid a,c-diamide adenosyltransferase (btuR, b1270, P0A9H5); Cobalamin synthase (cobS, b1992, P36561); Nicotinate-nucleotide--dimethylbenzimidazole phosphoribosyltransferase (cobT, b1991, P36562); Protein tonB (tonB, b1252, P02929); Vitamin B12 import ATP-binding protein BtuD (btuD, b1709, P06611); Vitamin B12 import system permease protein BtuC (btuC, ECDH10B_1847, B1XG18); Vitamin B12 transporter BtuB (btuB, Z5527, Q8X714); Vitamin B12-binding protein (btuF, b0158, P37028)

Metabolites:
ADP; Adenosine triphosphate; Adenosyl cobinamide; Adenosylcobalamin 5'-phosphate; Adenosylcobinamide-GDP; Cobinamide; Cyanocobalamin; Dimethylbenzimidazole; GMP; Guanosine triphosphate; Hydrogen ion; N1-(5-Phospho-a-D-ribosyl)-5,6-dimethylbenzimidazole; Nicotinamide ribotide; Nicotinic acid; Phosphate; Polyphosphate; Pyrophosphate; Triphosphate; Water; vitamin B12

Pathway: adenosylcobalamin salvage from cobinamide (PW001884)